ING4 (inhibitor of growth family, member 4)
Signalling relations curated in SPIKE. Organism: Homo sapiens.

- Member of: ING4-MYST2 (complex)
- Upstream: MIR650 inhibits (-) ING4. Luciferase activity assay [Zhang 2010, PMID 20381459]
- Interacts with: TP53 (IP) [PMID 15251430, 16713569]; H3K4-met (CHIP) [PMID 18682256]; H3C2 [PMID 17157298]; RELA (IP) [PMID 16189514]